MetaCyc pathway: 2-oxobutanoate degradation I

5 reactions in ModelSEED biochemistry, ordered through shared intermediates.

1. rxn12777 | 2-Oxobutanoate dehydrogenase | NAD + CoA + 2-Oxobutyrate <=> NADH + CO2 + Propionyl-CoA | EC 1.2.1.M8
2. rxn01355 | Propanoyl-CoA:carbon-dioxide ligase (ADP-forming) | ATP + Propionyl-CoA + H2CO3 <=> ADP + Phosphate + H+ + D-methylmalonyl-CoA | EC 6.4.1.3; dG'0 1.0 +/- 2.8 kcal/mol (openTECR)
3. rxn01996 | Methylmalonyl-CoA epimerase | L-methylmalonyl-CoA <=> D-methylmalonyl-CoA | EC 5.1.99.1; dG'0 -0.0 +/- 0.0 kcal/mol (openTECR)
4. rxn47473 | unnamed reaction | (nothing) => L-methylmalonyl-CoA
5. rxn00602 | (R)-Methylmalonyl-CoA CoA-carbonylmutase | L-methylmalonyl-CoA <=> Succinyl-CoA | EC 5.4.99.2; dG'0 -1.8 +/- 0.1 kcal/mol (openTECR)

Classes: 2-Oxobutanoate Degradation; L-methionine Degradation; Carboxylate Degradation; Proteinogenic Amino Acid Degradation; Amino Acid Degradation; Degradation/Utilization/Assimilation

Contained in: superpathway of L-methionine salvage and degradation

Contains: propanoyl CoA degradation I